Abeta-BCHE complex
Homo sapiens, CORUM

BCHE is associated with the amyloid protein from very early stages, when the beta-pleated structure is being formed (PMID: 8480510). Since amyloid-beta was not specified from the authors, amyloid-beta precursor protein (APP) was used for annotation.

Synonyms: Amyloid beta peptide-BCHE complex
Functions: amyloid-beta binding; cholinesterase activity
Disease: BChE activity was reported to be increased in the brains of patients with AD, in association with increased beta-amyloid density (PMID: 12162759).
Drugs: Tacrine and rivastigmine are BCHE inhibitors (PMID: 12162759). BChE inhibition has been documented as a critical target for the effective management of Alzheimer Disease (AD) by a decrease in the Abeta deposition (PMID: 23435942). Aducanumab reduced brain amyloid-beta plaques in a time- and dose-dependent manner and a slowed decline in cognition in the high-dose treated group. It has been the first drug targeting the AD pathologic hallmark and has effectively reduced the clinical progression of the disease, however, was only effective in the mild or early stages of AD (PMID: 36775284). Tacrine was withdrawn from the market in 2013 due to its hepatotoxicity (PMID: 31311169). Lecanemab (Leqembi) did not slow cognitive decline in APOE4 carriers; rather, it enhanced the decline in study participants with 2 APOE4 genes (PMID: 37676096).
Cell line: human brain
Purification: immunocytochemistry
Reference: PMID 8480510

Subunits (2):
- APP (amyloid beta precursor protein): Amyloid-beta precursor protein
- BCHE (butyrylcholinesterase): Cholinesterase
